MNXR161684: Phospholipid: diacylglycerol acyltransferase (14:0/20:5(5Z,8Z,11Z,14Z,17Z)/18:2(9Z,12Z))

Reaction: 1,2-Diacyl-sn-glycerol(14:0/20:5(5Z,8Z,11Z,14Z,17Z)) (MNXM1091508) + Phosphatidylethanolamine(16:0/18:2(9Z,12Z)) (MNXM1093849) = Triacylglycerol (14:0/20:5(5Z,8Z,11Z,14Z,17Z)/18:2(9Z,12Z)) (MNXM1094166) + 1-hexadecanoyl-sn-glycero-3-phosphoethanolamine (MNXM32511)
Not balanced or not checked.
Compounds:
- 1,2-Diacyl-sn-glycerol(14:0/20:5(5Z,8Z,11Z,14Z,17Z)) (MNXM1091508; biggM:12dgr140205n3)
- Phosphatidylethanolamine(16:0/18:2(9Z,12Z)) (MNXM1093849; biggM:pe160182n6)
- Triacylglycerol (14:0/20:5(5Z,8Z,11Z,14Z,17Z)/18:2(9Z,12Z)) (MNXM1094166; biggM:tag140205n3182n6)
- 1-hexadecanoyl-sn-glycero-3-phosphoethanolamine (MNXM32511; chebi:73004), C21H44NO7P, charge 0, SMILES CCCCCCCCCCCCCCCC(=O)OC[C@@H](O)COP(=O)([O-])OCC[NH3+]

The same reaction in each source database:
- BiGG PLDAGAT_MYRS_EPA_LNA_PE_10_c (Phospholipid: diacylglycerol acyltransferase (14:0/20:5(5Z,8Z,11Z,14Z,17Z)/18:2(9Z,12Z))): 1-Acyl-sn-glycero-3-phosphoethanolamine (n-C16:0) + Triacylglycerol (14:0/20:5(5Z,8Z,11Z,14Z,17Z)/18:2(9Z,12Z)) = 1,2-Diacyl-sn-glycerol(14:0/20:5(5Z,8Z,11Z,14Z,17Z)) + Phosphatidylethanolamine(16:0/18:2(9Z,12Z))
